obtusifoliol,[reduced NADPH---hemoprotein reductase]:oxygen oxidoreductase (14-methyl cleaving)
KEGG reaction R05731

[Equation]
Obtusifoliol + 3 [Reduced NADPH---hemoprotein reductase] + 3 Oxygen <=> 4alpha-Methyl-5alpha-ergosta-8,14,24(28)-trien-3beta-ol + Formate + 3 [Oxidized NADPH---hemoprotein reductase] + 4 H2O

[Compounds]
H2O (C00001, H2O)
Oxygen (C00007, O2)
Formate (C00058, CH2O2)
Obtusifoliol (C01943, C30H50O)
[Reduced NADPH---hemoprotein reductase] (C03024)
[Oxidized NADPH---hemoprotein reductase] (C03161)
4alpha-Methyl-5alpha-ergosta-8,14,24(28)-trien-3beta-ol (C11508, C29H46O)

[Substrate-product pairs]
Obtusifoliol / 4alpha-Methyl-5alpha-ergosta-8,14,24(28)-trien-3beta-ol (RC01442)

[Pathways]
Steroid biosynthesis (map00100)
Metabolic pathways (map01100)
Biosynthesis of secondary metabolites (map01110)

[Modules]
Phytosterol biosynthesis, squalene 2,3-epoxide => campesterol/sitosterol (M00917)

[Enzymes]
sterol 14alpha-demethylase (EC 1.14.14.154)

[Orthologs]
sterol 14alpha-demethylase (CYP51, K05917): human CYP51A1; budding yeast ERG11; Arabidopsis CYP51G1

[Cross-references]
RHEA: 14920
